Category: IFITM;Other
Organism: Homo sapiens
Source: Almen2009, classes

Members (6):
- IFITM1, IFITM2, IFITM3, IFITM5, PRRT2, TRARG1